A microbial biotransformation rule
Aerobic Likelihood: Likely
EAWAG-BBD Reaction(s):
- trans-2'-Carboxybenzalpyruvate ([O-]C(=O)C(=O)\C=C\c1ccccc1C([O-])=O) + H2O => Pyruvate (CC(=O)C([O-])=O) + 2-Carboxybenzaldehyde ([O-]C(=O)c1ccccc1C=O); catalysed by cis-2'-carboxybenzalpyruvate hydratase-aldolase (EC 4.1.2.34); reference: Kiyohara H, Torigoe S, Kaida N, Asaki T, Iida T, Hayashi H, Takizawa N. J Bacteriol (1994) 176(8): 2439-43.

Rule bt0345: 2-Oxo-3-enoate-4-Carboxyaromatic -> 2-Carboxybenzaldehyde derivative.